Biliverdine
Rattus norvegicus, Comparative Toxicogenomics Database, MeSH D001664

Effects on cell and tissue processes:
- [pyrazinoic acid affects hemoglobin metabolic process] which results in increased abundance of Biliverdine, in Liver (PMID 28425350)
